Ligand: ritanserin
Type: synthetic organic

Targets:
1. 5-HT1A receptor [HTR1A] (antagonist; pIC50 5.2-5.5; human; PMID 9048968)
2. 5-HT1B receptor [HTR1B] (antagonist; pIC50 6.0-6.5; human; PMID 9303569, 9605573)
3. 5-HT1D receptor [HTR1D] (antagonist; pKi 7.6; human; PMID 8967979)
4. 5-HT2A receptor [Htr2a] (antagonist; pKi 9.2; rat; PMID 11040033, 10188965)
5. 5-HT2A receptor [HTR2A] (antagonist; pKi 8.3; human; PMID 15322733)
6. 5-HT2A receptor [HTR2A] (antagonist; pKi 9.4; human; PMID 10188965)
7. 5-HT2B receptor [HTR2B] (antagonist; pKi 8.7-9.2; human; PMID 15322733, 10188965, 9459568, 10455251)
8. 5-HT2B receptor [Htr2b] (antagonist; pKi 8.3; rat; PMID 8450835)
9. 5-HT2C receptor [HTR2C] (antagonist; pKi 8.2-9.6; human; PMID 15322733)
10. 5-HT5A receptor [Htr5a] (antagonist; pKi 7.4; mouse; PMID 11343685)
11. 5-HT5A receptor [HTR5A] (antagonist; pKi 7.6; human; PMID 11343685)
12. 5-HT6 receptor [Htr6] (antagonist; pKi 6.5-7.8; rat; PMID 7680751, 9225298, 9798944, 9730917)
13. 5-HT6 receptor [HTR6] (antagonist; pKi 7.0-7.4; human; PMID 8522988, 9730917, 9284367)
14. 5-HT7 receptor [HTR7] (antagonist; pKi 6.8-7.4; human; PMID 11414657, 8226867)
15. 5-HT7 receptor [Htr7] (antagonist; pKi 7.7-7.8; rat; PMID 8394362)
16. α1A-adrenoceptor [ADRA1A] (antagonist; pKi 8.4; human; PMID 11459121)
17. α1B-adrenoceptor [ADRA1B] (antagonist; pKi 8.0; human; PMID 11459121)
18. α1D-adrenoceptor [ADRA1D] (antagonist; pKi 7.8; human; PMID 11459121)
19. TAS2R20 [TAS2R20] (agonist; pEC50 5.2; human; PMID 26501253)